Ligand: GABA (made or released through SLC6A11+GAD2)
Organism: Homo sapiens

Receptors in cell-cell communication lists:
- GABBR1 (Gamma-aminobutyric acid type B receptor subunit 1): listed by CellPhoneDB v5; Signaling by GABA; ligand-receptor
- GABBR2 (Gamma-aminobutyric acid type B receptor subunit 2): listed by CellPhoneDB v5; Signaling by GABA; ligand-receptor
- GABRA1+GABRB2: listed by CellPhoneDB v5; Signaling by GABA; ligand-receptor
- GABRA1+GABRB2+GABRD: listed by CellPhoneDB v5; Signaling by GABA; ligand-receptor
- GABRA1+GABRB2+GABRG2: listed by CellPhoneDB v5; Signaling by GABA; ligand-receptor
- GABRA1+GABRB3: listed by CellPhoneDB v5; Signaling by GABA; ligand-receptor
- GABRA1+GABRB3+GABRG2: listed by CellPhoneDB v5; Signaling by GABA; ligand-receptor
- GABRA2+GABRB3+GABRG2: listed by CellPhoneDB v5; Signaling by GABA; ligand-receptor
- GABRA3+GABRB3+GABRE: listed by CellPhoneDB v5; Signaling by GABA; ligand-receptor
- GABRA3+GABRB3+GABRG2: listed by CellPhoneDB v5; Signaling by GABA; ligand-receptor
- GABRA3+GABRB3+GABRQ: listed by CellPhoneDB v5; Signaling by GABA; ligand-receptor
- GABRA4+GABRB2+GABRD: listed by CellPhoneDB v5; Signaling by GABA; ligand-receptor
- GABRA4+GABRB3+GABRD: listed by CellPhoneDB v5; Signaling by GABA; ligand-receptor
- GABRA4+GABRB3+GABRG2: listed by CellPhoneDB v5; Signaling by GABA; ligand-receptor
- GABRA5+GABRB3+GABRG2: listed by CellPhoneDB v5; Signaling by GABA; ligand-receptor
- GABRA6+GABRB3+GABRD: listed by CellPhoneDB v5; Signaling by GABA; ligand-receptor
- GABRA6+GABRB3+GABRG2: listed by CellPhoneDB v5; Signaling by GABA; ligand-receptor